A mathematical model

Compartments: bioreactor (size 1)

Species
- glucose: symbol Glcxt; initial 10.8
- acetate: symbol Ac; initial 0.4
- oxygen: symbol O2; initial 0.21
- biomass: symbol X; initial 0.001
- dummy_S: initial 0

Reactions
1. EX_Glcxt dummy: (nothing) => dummy_S
2. EX_O2 dummy: (nothing) => dummy_S
3. EX_Ac dummy: (nothing) => dummy_S
4. EX_X dummy: (nothing) => dummy_S

Rules and equations
- EX_Glcxt = dummy_EX_Glcxt
- EX_Ac = dummy_EX_Ac
- EX_O2 = dummy_EX_O2
- EX_X = dummy_EX_X

Parameters
dt (fba timestep) = 0.1 3600*second; lb_EX_Ac = -1000 10^-3 mole 3600*second^-1 gram^-1; ub_EX_Ac = 1000 10^-3 mole 3600*second^-1 gram^-1; lb_EX_Glcxt = -1000 10^-3 mole 3600*second^-1 gram^-1; ub_EX_Glcxt = 1000 10^-3 mole 3600*second^-1 gram^-1; lb_EX_O2 = -1000 10^-3 mole 3600*second^-1 gram^-1; ub_EX_O2 = 1000 10^-3 mole 3600*second^-1 gram^-1; lb_EX_X = -1000 10^-3 mole 3600*second^-1 gram^-1; ub_EX_X = 1000 10^-3 mole 3600*second^-1 gram^-1

This is Top level model (SBML model, repository matthiaskoenig/sbmlutils).



Diauxic Growth Model
Description
Dynamic Flux Balance Analysis of Diauxic Growth in Escherichia coli
The key variables in the mathematical model of the metabolic network are the glucose concentration (Glcxt), the acetate concentration (Ac), the biomass concentration (X), and the oxygen concentration (O2) in the gas phase.
This file has been produced by Matthias Koenig.
Copyright © 2017 Matthias Koenig
Redistribution and use of any part of this model, with or without modification, are permitted provided that the following conditions are met:
Redistributions of this SBML file must retain the above copyright notice, this list of conditions and the following disclaimer.
Redistributions in a different form must reproduce the above copyright notice, this list of conditions and the following disclaimer in the documentation and/or other materials provided with the distribution.